Regulon: UdhR regulon
Species: Burkholderia sp. 383
Database: RegPrecise 3
Biological process: Glucuronate utilization; Galacturonate utilization
Regulator family: LacI
Regulator locus tag: Bcep18194_C6940
Regulog: UdhR - Burkholderia
Regulator type: Transcription factor
Size: 3 genes in 3 operons
Method: comparative genomics reconstruction; positions are relative to the first gene's start codon

Regulated operons:
- exuT. Site: CTGAAAAACGTTTTCCAG at -134 (score 5.8). Genes: exuT (Bcep18194_B2718): Hexuronate transporter, MFS superfamily.
- udhR. Site: TCGGAAAACGTTTTCCAA at -157 (score 6.7). Genes: udhR (Bcep18194_B2717): Transcriptional regulator for hexuronate utilization, LacI family.
- udh. Site: TTGGAAAACGTTTTCCGA at -53 (score 6.7). Genes: udh (Bcep18194_B2716): Uronate dehydrogenase (EC 1.1.1.203).
